Relations of Homo sapiens ADHFE1 in HumanCyc, through Pathway Commons
Pathway Commons derived these pairs by rule from the database's reactions. Any PMIDs belong to those reactions, and may not test the pair.

ADHFE1 catalyses a step that follows the step catalysed by ABAT; D2HGDH [PMID 3182820, 7564244, 15070399, 16435184]; GOT1 [PMID 7460273, 27827456]; GOT1L1; GPT [PMID 1931970]; GPT2 [PMID 11863375]; IDH1 [PMID 15173171]; IDH2 [PMID 11969, 3182820, 11278619, 12207025, 14832224, 16435184 and 3 more]; L2HGDH [PMID 3182820, 15385440, 15548604, 16005139, 16435184]; PSAT1 [PMID 12633500].
ADHFE1 catalyses a step that precedes the step catalysed by AACS; BDH1 [PMID 1639787]; BDH2 [PMID 16380372]; D2HGDH [PMID 3182820, 7564244, 15070399, 16435184]; OXCT1 [PMID 6016620].
ADHFE1 controls consumption of (S)-3-hydroxybutyrate; 2-oxoglutarate(2-) [PMID 3182820, 16435184].
ADHFE1 controls production of (R)-2-hydroxyglutarate(2-); acetoacetate.